Category: JAK/STAT
Organism: Homo sapiens
Source: SignaLink pathway

Members (153):
- CBL, CISH, CNTF, CNTFR, COPS5, CREBBP, CRLF1, CRLF2, CSF1, CSF2, CSF2RA, CSF3, CSF3R, CTF1, DBP, DISP2, EGFR, EIF2AK2, EIF4E, EP300, EPO, EPOR, ERBB4, FER, FLNA, FLT1, GH1, GHR, IFNA13, IFNAR1, IFNAR2, IFNB1, IFNG, IFNGR1, IFNGR2, IFNK, IFNL1, IFNL2, IFNL3, IFNLR1, IL10, IL10RA, IL10RB, IL11, IL11RA, IL12A, IL12RB1, IL13, IL13RA1, IL13RA2
- IL15, IL15RA, IL19, IL1A, IL1B, IL1R1, IL1RAP, IL2, IL20, IL20RA, IL20RB, IL21, IL21R, IL22, IL22RA1, IL22RA2, IL23A, IL23R, IL24, IL26, IL27, IL27RA, IL2RG, IL3, IL31, IL31RA, IL36G, IL3RA, IL4, IL4R, IL5, IL5RA, IL6, IL6R, IL6ST, IL7, IL7R, IL9, IL9R, IRAK1, IRAK2, IRF9, IRS1, ITCH, JAK1, JAK2, JAK3, KIT, LEP, LEPR
- LIF, LIFR, MAP3K7, MAPK14, MAPK3, MAPK8, MKNK2, MPL, NRIP1, OSM, OSMR, PELI1, PIAS1, PIAS2, PIAS3, PIAS4, PLCG1, PML, PPP2R2A, PRKCD, PRL, PRLR, PTK2B, PTK6, PTPN1, PTPN11, PTPN2, PTPN6, PTPRB, PTPRC, PTPRT, RAC1, RACK1, SIRT1, SOCS1, SOCS2, SOCS3, STAM, STAT1, STAT2, STAT3, STAT4, STAT5A, STAT5B, STAT6, SUMO1, TAB2, THPO, TRAF2, TRAF6
- TRIM8, TSLP, TYK2